Reaction: glycine + L-Cysteine-S-conjugate = an S-substituted L-cysteinylglycine + H2O
Not balanced or not checked.
Compounds:
- glycine (MNXM29; chebi:57305), C2H5NO2, charge 0, SMILES [NH3+]CC(=O)[O-]
- L-Cysteine-S-conjugate (MNXM726962; keggC:C02882), C3H6NO2S*, charge 0, SMILES [*]SC[C@H](N)C(=O)O
- an S-substituted L-cysteinylglycine (MNXM726748; chebi:143103), C5H9N2O3S*, charge 0, SMILES [*]SC[C@H]([NH3+])C(=O)NCC(=O)[O-]
- H2O (WATER; mnx:WATER), H2O, charge 0, SMILES [H]O[H]

The same reaction in each source database:
- KEGG: R-S-Cysteinylglycine + H2O <=> L-Cysteine-S-conjugate + Glycine

Names: cysteinylglycine-S-conjugate dipeptide hydrolase; cysteinylglycine-S-conjugate dipeptidase
EC numbers: 3.4.13.23 (cysteinylglycine-S-conjugate dipeptidase)
Source identifiers: KEGG R12514
MetaNetX MNXR163883
